# PCDHA7
Organism: Homo sapiens
Identifier: Q9UN72
Protein name: Protocadherin alpha-7

Regulation collected from pathway and interaction resources:
- PCDHA7 (Protocadherin alpha-7) acts on PCDHA7 [CellChatDB; PMID 32694982, 35253643]
- Binding partners, no direction known: ABL1 [DOMINO, SPIKE; PMID 17474147]; CRK [DOMINO, SPIKE; PMID 17474147]

Intercellular roles and location: adhesion, cell adhesion, cell surface, cell surface ligand, extracellular, intracellular, plasma membrane, plasma membrane transmembrane, receptor, transmembrane